phosphate butyryltransferase
KEGG ortholog K00634
Symbol: ptb
EC: 2.3.1.19

Reactions catalysed:
  Butanoyl-CoA + Orthophosphate <=> CoA + Butanoylphosphate (R01174)

Pathways:
  Butanoate metabolism (map00650)
  Metabolic pathways (map01100)

Functional classification:
  Enzymes > 2. Transferases > 2.3  Acyltransferases > 2.3.1  Transferring groups other than aminoacyl groups > 2.3.1.19  phosphate butyryltransferase

Genes in model organisms:
  Bacillus subtilis subsp. subtilis 168: ptb

Cross-references:
  COG: COG0280
  GO: 0050182

References:
  Oultram JD et al. Cloning and sequence analysis of the genes encoding phosphotransbutyrylase and butyrate kinase from Clostridium acetobutylicum NCIMB 8052. Gene 131:107-12 (1993) PMID:8396545
